PUR regulon
Shewanella piezotolerans WP3, RegPrecise 3

Biological process: Purine metabolism
Regulator family: [Other]
Regulog: PUR - Shewanellaceae
Regulator type: Transcription factor
Size: 8 genes in 4 operons
Method: comparative genomics reconstruction; positions are relative to the first gene's start codon

Regulated operons:
Operon gcvT-gcvH-gcvP
  Site: TATAATTTCGCCGCATTTTA at -94 (score 5.6)
  gcvT (swp_0913): Aminomethyltransferase (glycine cleavage system T protein) (EC 2.1.2.10)
  gcvH (swp_0914): Glycine cleavage system H protein
  gcvP (swp_0915): Glycine dehydrogenase [decarboxylating] (glycine cleavage system P protein) (EC 1.4.4.2)
Operon guaB-guaA
  Site: TATAATCTCGCCGCAATATT at -56 (score 4.3)
  guaB (swp_1463): Inosine-5'-monophosphate dehydrogenase (EC 1.1.1.205)
  guaA (swp_1464): GMP synthase [glutamine-hydrolyzing] (EC 6.3.5.2)
Operon purM-purN
  Site: TAGAATAGCGCCGCATAAAA at -57 (score 5.4)
  purM (swp_1818): Phosphoribosylformylglycinamidine cyclo-ligase (EC 6.3.3.1)
  purN (swp_1817): Phosphoribosylglycinamide formyltransferase (EC 2.1.2.2)
Operon tsx
  Site: TAAAATGCGGCGCCATAAAA at -78 (score 5.5)
  tsx (swp_1228): nucleoside-specific channel-forming protein, Tsx
